Drug group: Cangrelor
KEGG drug group DG01294

[Class]
  Blood modifier agent
  DG01950  Antithrombotic agent
  DG01712  Antiplatelet agent
  DG01809  P2Y12 receptor antagonist

[Members]
  D03359  Cangrelor (USAN/INN)
  D03361  Cangrelor tetrasodium (USAN)  <US>

[Comment]
  ATC code: B01AC25
